MNXR108352: diphosphate:purine nucleoside phosphotransferase

Reaction: diphosphate (MNXM11) + H(+) (MNXM1) + nebularine (MNXM733458) = 6-deoxyinosine 5'-phosphate (MNXM79751) + phosphate (MNXM9)
Mass and charge balanced.
Compounds:
- diphosphate (MNXM11; chebi:33019), HO7P2, charge -3, SMILES [H]OP(=O)([O-])OP(=O)([O-])[O-]
- H(+) (MNXM1; mnx:PROTON), H, charge 1, SMILES [H+]
- nebularine (MNXM733458; chebi:18255), C10H12N4O4, charge 0, SMILES OC[C@H]1O[C@@H](N2C=NC3=C2N=CN=C3)[C@H](O)[C@@H]1O
- 6-deoxyinosine 5'-phosphate (MNXM79751; chebi:45262), C10H13N4O7P, charge 0, SMILES O=P(O)(O)OC[C@H]1O[C@@H](N2C=NC3=C2N=CN=C3)[C@H](O)[C@@H]1O
- phosphate (MNXM9; chebi:43474), HO4P, charge -2, SMILES [H]OP(=O)([O-])[O-]
EC numbers: 2.7.1.143 (diphosphate-purine nucleoside kinase)

The same reaction in each source database:
- KEGG R03699 (diphosphate:purine nucleoside phosphotransferase): Diphosphate + N-D-Ribosylpurine <=> Orthophosphate + Purine mononucleotide
- ModelSEED rxn06458 (diphosphate:purine nucleoside phosphotransferase; R03699): PPi + Nebularine = Phosphate + H+ + Purine mononucleotide
